Organism: Simian virus 5 (isolate human/LN)
EC: 3.2.1.18
Specific function: Attaches the virus to sialic acid-containing cell receptors and thereby initiating infection. Binding of HN protein to the receptor induces a conformational change that allows the F protein to trigger virion/cell membranes fusion (By similarity).Neuraminidase activity ensures the efficient spread of the virus by dissociating the mature virions from the neuraminic acid containing glycoproteins.
Domains: HN (PF00423)

Gene Ontology
Biological process: viral entry into host cell; virion attachment to host cell
Cellular component: integral to membrane; viral envelope; host cell plasma membrane; virion membrane
Molecular function: exo-alpha-(2->3)-sialidase activity; exo-alpha-(2->6)-sialidase activity; exo-alpha-(2->8)-sialidase activity; host cell surface receptor binding

References
PMID 1765772

Protein: Hemagglutinin-neuraminidase (gene HN, UniProt P28885, HMDBP14251)